GALNT7 (Homo sapiens): relations recorded in HumanCyc
Pathway Commons derived these pairs by rule from the database's reactions. Any PMIDs belong to those reactions, and may not test the pair.

GALNT7 catalyses a step that follows the step catalysed by CDC14A; CDC14B; CDC14C; CDKN3; CHP1; CTDNEP1; CTDP1; CTDSP1; CTDSP2; DUSP1; DUSP10; DUSP12; DUSP13A; DUSP13B; DUSP14; DUSP15; DUSP16; DUSP18; DUSP19; DUSP2; DUSP21; DUSP22; DUSP23; DUSP26; DUSP28.
GALNT7 catalyses a step that follows the step catalysed by DUSP29; DUSP3; DUSP4; DUSP5; DUSP6; DUSP7; DUSP8; DUSP9; EPM2A; GALE [PMID 15175331]; ILKAP; OGA [PMID 11788610]; PHLPP1; PHLPP2; PPEF1; PPEF2; PPM1A; PPM1B; PPM1D; PPM1E; PPM1F; PPM1G; PPM1H; PPM1J; PPM1K.
GALNT7 catalyses a step that follows the step catalysed by PPM1L; PPM1M; PPM1N; PPP1CA; PPP1CC; PPP1R10; PPP1R1C; PPP1R2C; PPP1R2P1; PPP1R3B; PPP1R3C; PPP1R3D; PPP1R7; PPP2CA; PPP2R1A; PPP2R5C; PPP3CA; PPP3CB; PPP3CC; PPP3R2; PPP4C; PPP4R1L; PPP4R2; PPP5C; PPP6C.
GALNT7 catalyses a step that follows the step catalysed by PPTC7; PTEN [PMID 9256433]; PTPMT1; SSH1; SSH2; SSH3; SSU72; UBLCP1; UGT2A1.
GALNT7 catalyses a step that precedes the step catalysed by NME1 [PMID 9924799]; NME2 [PMID 9924799]; NME2P1; NME3; NME4 [PMID 9098850]; NME5; NME6; NME7; RRM1 [PMID 16376858]; RRM2 [PMID 16376858]; RRM2B.
GALNT7 controls consumption of UDP-N-acetyl-alpha-D-galactosamine(2-).
GALNT7 controls production of UDP(3-) [PMID 9295285, 9394011, 9765313, 10767557, 12417297, 12507512 and 3 more].